KDR
Organism: Homo sapiens
Protein name: Vascular endothelial growth factor receptor 2

Ligands in cell-cell communication lists:
VEGFA (Vascular endothelial growth factor A, long form): listed by Baccin 2019 (via LIANA), CellCall (via LIANA), CellChatDB (via LIANA), CellChatDB v2, CellPhoneDB v5, CellTalkDB, Cellinker (via LIANA), ConnectomeDB2025, EMBRACE (via LIANA), Guide to Pharmacology (via LIANA), HPMR (via LIANA), ICELLNET (via LIANA), ICELLNET v2, Kirouac 2010 (via LIANA), LRdb, NicheNet v1, NicheNet v2, OmniPath ligrecextra, Pavlicev 2017, Qiao 2014, Ramilowski 2015, Raredon 2019, connectomeDB2020, iTALK; VEGF signalling; secreted signaling; KEGG: hsa04370; Signaling by Vascular endothelial growth factor; ligand-receptor; Growth factor: VEGF family; secreted ligand; literature supported; stimulation; growth factor; VEGF; PMID 16633338, 11181169, 1417831, 8621427, 15637071, 17318185, 27834687, 23374253, 30514769, 11333271, 30236477, 24966171, 32108024, 12716911, 8631822, 9556609, 32879419, 28303365, 20145116, 25910937, 22207738, 21653826, 24023956, 21596751, 16423422, 19818105, 16763549, 16901919, 8356051, 17658244, 20660291, 23583373, 27005951, 18325345, 12189247, 31023826, 22174934, 33737879, 22897854, 24079887, 31170000
VEGFC (Vascular endothelial growth factor C): listed by Baccin 2019 (via LIANA), CellCall (via LIANA), CellChatDB (via LIANA), CellChatDB v2, CellPhoneDB v5, CellTalkDB, Cellinker (via LIANA), ConnectomeDB2025, EMBRACE (via LIANA), Guide to Pharmacology (via LIANA), ICELLNET (via LIANA), ICELLNET v2, LRdb, NicheNet v1, NicheNet v2, OmniPath ligrecextra, Pavlicev 2017, Qiao 2014, Ramilowski 2015, Raredon 2019, connectomeDB2020, iTALK; VEGF signalling; secreted signaling; KEGG: hsa04370; Signaling by Vascular endothelial growth factor; ligand-receptor; Growth factor: VEGF family; secreted ligand; literature supported; stimulation; growth factor; VEGF; PMID 16633338, 11181169, 8612600, 11332691, 8617204, 12810700, 20145116, 9435229
VEGFD (Vascular endothelial growth factor D): listed by CellCall (via LIANA), CellChatDB (via LIANA), CellChatDB v2, CellPhoneDB v5, CellTalkDB, Cellinker (via LIANA), ConnectomeDB2025, ICELLNET (via LIANA), ICELLNET v2, LRdb, NicheNet v1, NicheNet v2, OmniPath ligrecextra, Pavlicev 2017, Qiao 2014, connectomeDB2020; VEGF signalling; secreted signaling; KEGG: hsa04370; Signaling by Vascular endothelial growth factor; ligand-receptor; Growth factor: VEGF family; secreted ligand; stimulation; PMID 16633338, 16835467, 9435229
COL18A1 (Collagen alpha-1(XVIII) chain): listed by Baccin 2019 (via LIANA), CellTalkDB, Cellinker (via LIANA), ConnectomeDB2025, EMBRACE (via LIANA), LIANA consensus, LRdb, NicheNet v1, NicheNet v2, OmniPath ligrecextra, Ramilowski 2015, connectomeDB2020, iTALK; secreted ligand; inferred from the human pair; literature supported; predicted; PMID 12682293, 12029087
GREM1 (Gremlin-1): listed by Baccin 2019 (via LIANA), CellTalkDB, ConnectomeDB2025, EMBRACE (via LIANA), ICELLNET v2, LIANA consensus, LRdb, NicheNet v1, NicheNet v2, OmniPath ligrecextra, Ramilowski 2015, connectomeDB2020, iTALK; Growth factor: VEGF family; secreted ligand; putative; predicted; PMID 25810250, 20660291, 27894090, 27174917
TIMP3 (Metalloproteinase inhibitor 3): listed by Baccin 2019 (via LIANA), CellTalkDB, Cellinker (via LIANA), ConnectomeDB2025, EMBRACE (via LIANA), ICELLNET v2, LIANA consensus, LRdb, NicheNet v2, OmniPath ligrecextra, Ramilowski 2015, connectomeDB2020, iTALK; Growth factor: VEGF family; secreted ligand; literature supported; PMID 12652295
PDGFC (Platelet-derived growth factor C): listed by CellCall (via LIANA), CellTalkDB, EMBRACE (via LIANA), Guide to Pharmacology (via LIANA), LIANA consensus, LRdb, NicheNet v1, NicheNet v2, OmniPath ligrecextra, Ramilowski 2015, Raredon 2019, iTALK; literature supported; stimulation; growth factor; PDGF; PMID 26198319, 32196115
SEMA6D (Semaphorin-6D): listed by Baccin 2019 (via LIANA), CellTalkDB, EMBRACE (via LIANA), LRdb, NicheNet v1, NicheNet v2, OmniPath ligrecextra, Ramilowski 2015, Raredon 2019, connectomeDB2020, iTALK; plasma membrane ligand; literature supported; stimulation; Semaphorins; PMID 14977921
VTN (Vitronectin): listed by CellTalkDB, Cellinker (via LIANA), EMBRACE (via LIANA), LIANA consensus, LRdb, NicheNet v2, OmniPath ligrecextra, Ramilowski 2015, iTALK; putative; inhibition; PMID 32196115, 31677479
DCN (Decorin): listed by Cellinker (via LIANA), ConnectomeDB2025, ICELLNET v2, NicheNet v2; Growth factor: VEGF family; inferred from the human pair; PMID 21659473
SCUBE2 (Signal peptide, CUB and EGF-like domain-containing protein 2): listed by Cellinker (via LIANA), ConnectomeDB2025, LIANA consensus, NicheNet v2; PMID 27834687
CXCL8 (Interleukin-8): listed by CellTalkDB, LIANA consensus, OmniPath ligrecextra; stimulation; PMID 32196115
IL8: listed by LRdb, Ramilowski 2015, iTALK; putative; cytokine
VEGFB (Vascular endothelial growth factor B): listed by CellCall (via LIANA), Cellinker (via LIANA), NicheNet v2
BSG (Basigin): listed by ConnectomeDB2025, ICELLNET v2; Growth factor: VEGF family; PMID 25825981
FIGF: listed by Ramilowski 2015, iTALK; literature supported; growth factor
NRP1 (Neuropilin-1): listed by NicheNet v2, OmniPath ligrecextra; stimulation; PMID 17222790, 32995772, 26037503, 23639442, 32274611, 11948691, 33787218, 16763549, 17145710, 11333271, 19857463
PGF (Placenta growth factor): listed by NicheNet v1, NicheNet v2; predicted
24-Epibrassinolide: listed by MetaLinksDB; metabolite binding; score 339
APP (Amyloid-beta precursor protein): listed by NicheNet v1; predicted
CDH1 (Cadherin-1): listed by NicheNet v1; predicted
CDH5 (Cadherin-5): listed by NicheNet v1; predicted
Calcium: listed by MetaLinksDB; metabolite binding; score 821; score 820
D-Mannose: listed by MetaLinksDB; metabolite binding; score 439
Erlotinib: listed by MetaLinksDB; metabolite binding; score 716
Fumaric acid: listed by MetaLinksDB; metabolite binding; score 475
Gefitinib: listed by MetaLinksDB; metabolite binding; score 555
HSPG2 (Basement membrane-specific heparan sulfate proteoglycan core protein): listed by NicheNet v1; predicted
L-2,4-diaminobutyric acid: listed by MetaLinksDB; metabolite binding; score 428
NRP2 (Neuropilin-2): listed by OmniPath ligrecextra; stimulation
PIK3CB (Phosphatidylinositol 4,5-bisphosphate 3-kinase catalytic subunit beta isoform): listed by NicheNet v1; predicted
PTN (Pleiotrophin): listed by ConnectomeDB2025; PMID 32681389
Polyethylene glycol: listed by MetaLinksDB; metabolite binding; score 825
Sunitinib: listed by MetaLinksDB; metabolite binding; score 998; metabolite inhibition
beta-Sitostenone: listed by MetaLinksDB; metabolite binding; score 479